MNXR105640: Y+LAT2 Utilized transport

Reaction: Na(+) [side 1] + L-glutamine [side 1] + L-methionine [side 2] = Na(+) [side 2] + L-glutamine [side 2] + L-methionine [side 1]
Mass and charge balanced. Transport between compartments.

The same reaction in each source database:
- BiGG r1705 (Y+LAT2 Utilized transport): L-Glutamine [cytosol] + Sodium [cytosol] + L-Methionine [extracellular] = L-Methionine [cytosol] + L-Glutamine [extracellular] + Sodium [extracellular]
- VMH r1705: Sodium [extracellular] + L-glutamine [extracellular] + L-methionine [cytosol] => Sodium [cytosol] + L-glutamine [cytosol] + L-methionine [extracellular]
